Pathway figure: Notch-2 Gene Is Regulated by Wnt Signaling in Cultured Colorectal Cancer Cells
Paper: The Notch-2 Gene Is Regulated by Wnt Signaling in Cultured Colorectal Cancer Cells. Jonas Ungerbäck, et al. PLoS One. 2011;6(3):e17957. PMC3060910, F1
Candidate Homo sapiens genes, from OCR of the figure and alias matching: HES3, APC, HES5, HES7, CTNNB1, LFNG, RFNG, MFNG, MAML1, HEYL, HEY1, HEY2, NUMB, NUMBL
Candidate Mus musculus genes, from OCR of the figure and alias matching: Notch2, Notch3, Apc, Hes5, Notch4, Hes7, Ctnnb1, Lfng, Rfng, Mfng, Maml1, Heyl, Hey1, Hey2, Numb, Numbl

Caption: In silico analysis of the genetic networks directly involved in Notch and Wnt signaling suggest overlap and direct crosstalk via Notch target gene activation through canonical Wnt signaling. By means of MatInspector, gene promoters in the Notch pathway were found to contain at least one putative LEF-1/TCF-site (number of sites in per gene is described in square brackets). Genes in gray boxes were subjected for further semi quantitative RT-PCR analysis.
